# Pituitary Hormone Deficiency, Combined, 1
Organism: Homo sapiens
Source: DisGeNet, disease

Members (6):
1. GLI2, HESX1, LHX4, OTX2, POU1F1, PROP1